RHCG (Homo sapiens): relations recorded in HumanCyc
Pathway Commons derived these pairs by rule from the database's reactions. Any PMIDs belong to those reactions, and may not test the pair.

RHCG catalyses a step that precedes the step catalysed by CPS1 [PMID 6249820, 7248316]; GLUL [PMID 8551033, 9359847, 10852913, 11024028, 11062476, 15284342 and 2 more]; GMPR; GMPR2; GNPDA1; GNPDA2.
RHCG controls transport of the chemical ammonium [PMID 10852913, 11024028, 11062476, 15284342].